MNXR159006: Inositol-1,4,5-trisphosphate 5-phosphatase

Reaction: D myo Inositol 1 4 bisphosphate + phosphate = 1D myo Inositol 1 4 5 trisphosphate + H2O
Not balanced or not checked.
Compounds:
- D myo Inositol 1 4 bisphosphate (MNXM1092063; biggM:DMino14bp)
- phosphate (MNXM9; chebi:43474), HO4P, charge -2, SMILES [H]OP(=O)([O-])[O-]
- 1D myo Inositol 1 4 5 trisphosphate (MNXM1093385; biggM:mi145tp__D)
- H2O (WATER; mnx:WATER), H2O, charge 0, SMILES [H]O[H]

The same reaction in each source database:
- BiGG IPP5P (Inositol-1,4,5-trisphosphate 5-phosphatase): Phosphate + D myo Inositol 1 4 bisphosphate C6H10O12P2 = H2O H2O + 1D myo Inositol 1 4 5 trisphosphate
